Automatic matches of the figure's words to Homo sapiens gene names (unchecked): CTNNB1, STAT3, JAK2, TGFB1

Caption: The schematic diagram of drug-loaded microneedles for the treatment of HS. Microneedles were prepared using biological materials and botanical drugs, which could establish many micro-dermal channels to accurately promote the penetration of drugs into the dermis and hypodermis. The Wnt ligand is a secreted glycoprotein that binds to Frizzled receptors, leading to the formation of a cell surface complex (Wnt-bound Frizzled combined with coreceptor LRP5/6), and β-catenin is subsequently activated and stabilized. The activated β-catenin can stimulate the transcription of Wnt target genes and the expression of fibrosis-related genes and promote the formation of collagen Ⅰ and Ⅲ to increase the HS formation. JAK2/STAT3 signaling pathway is essential in inhibiting apoptosis and tissue fibrosis. STAT3 is highly expressed in HS tissues. The application of Shikonin soluble hyaluronic acid microneedle could enhance the therapeutic effect of HS by down-regulating fibrosis-related genes to reduce the viability and proliferation of fibroblasts. The quercetin-loaded microneedle complex could improve the therapeutic effect on HS potentially by inhibiting the Wnt/β-catenin signaling pathway, reducing STAT3 expression, and inhibiting the JAK2/STAT3 signaling pathway. The above microneedles could improve the anti-HS efficacy of the botanical drugs.
Paper: Traditional Chinese medicine for hypertrophic scars—A review of the therapeutic methods and potential effects. Daqin Chen, et al. Front Pharmacol. 2022;13:1025602. PMC9589297, F5
Pathway figure: Traditional Chinese medicine for hypertrophic scars—A review of the therapeutic methods and potential effects
